Complex: ADRA1A-DRD5 complex
Species: Homo sapiens
Database: CORUM
Description: The homeostatic control of blood pressure hinges upon the delicate balance between prohypertensinogenic and antihypertensinogenic systems. D1-like dopamine receptors [dopamine D1 and D5 receptors (D1Rs and D5Rs, respectively)] and the alpha1A-adrenergic receptor (alpha1A-AR) are expressed in the renal proximal tubule and engender opposing effects on Na+ transport, i.e., natriuresis (via D1Rs and D5Rs) or antinatriuresis (via alpha1A-ARs) (PMID: 25339698).
Functions: G protein-coupled receptor signaling pathway; G protein-coupled dopamine receptor signaling pathway; regulation of blood pressure; renal sodium excretion; adrenergic receptor signaling pathway
Drugs: Long-term treatment with the D1R/D5R agonist fenoldopam resulted in decreased D1R and D5R expression but increased alpha1A-AR abundance in the plasma membrane. Short-term fenoldopam treatment stimulated the translocation of Na+/K+ ATPase from the plasma membrane to the cytosol that was partially reversed by an alpha1A-AR agonist, which by itself induced Na+/K+ ATPase translocation from the cytosol to the plasma membrane. Treatment with the D1R/D5R agonist fenoldopam enhanced the interaction between alpha1A-ARs and D1Rs or D5Rs (PMID: 25339698).
Cell line: human renal proximal tubule cells (hRPTCs)
Purification: coimmunoprecipitation
Reference: PMID 25339698

Subunits (2):
- ADRA1A (adrenoceptor alpha 1A): Alpha-1A adrenergic receptor
- DRD5 (dopamine receptor D5): D(1B) dopamine receptor
